Reaction: GDP (MNXM1103285) + oxidized factor 420-5 (MNXM1370413) + H(+) (MNXM1) + phosphate (MNXM9) = GTP (MNXM1103553) + oxidized factor 420-4 (MNXM1370411) + L-glutamate (MNXM741173)
Mass and charge balanced.
Compounds:
- GDP (MNXM1103285; chebi:58189), C10H12N5O11P2, charge -3, SMILES NC1=NC2=C(N=CN2[C@@H]2O[C@H](COP(=O)([O-])OP(=O)([O-])[O-])[C@@H](O)[C@H]2O)C(=O)N1
- oxidized factor 420-5 (MNXM1370413; metacycM:CPD-19653), C44H49N8O27P, charge -8, SMILES C[C@H](OP(=O)([O-])OC[C@@H](O)[C@@H](O)[C@@H](O)CN1C2=CC(O)=CC=C2C=C2C(=O)[N-]C(=O)N=C21)C(=O)N[C@@H](CCC(=O)N[C@@H](CCC(=O)N[C@@H](CCC(=O)N[C@@H](CCC(=O)N[C@@H](CCC(=O)[O-])C(=O)[O-])C(=O)[O-])C(=O)[O-])C(=O)[O-])C(=O)[O-]
- H(+) (MNXM1; mnx:PROTON), H, charge 1, SMILES [H+]
- phosphate (MNXM9; chebi:43474), HO4P, charge -2, SMILES [H]OP(=O)([O-])[O-]
- GTP (MNXM1103553; chebi:37565), C10H12N5O14P3, charge -4, SMILES NC1=NC2=C(N=CN2[C@@H]2O[C@H](COP(=O)([O-])OP(=O)([O-])OP(=O)([O-])[O-])[C@@H](O)[C@H]2O)C(=O)N1
- oxidized factor 420-4 (MNXM1370411; metacycM:CPD-19654), C39H43N7O24P, charge -7, SMILES C[C@H](OP(=O)([O-])OC[C@@H](O)[C@@H](O)[C@@H](O)CN1C2=CC(O)=CC=C2C=C2C(=O)[N-]C(=O)N=C21)C(=O)N[C@@H](CCC(=O)N[C@@H](CCC(=O)N[C@@H](CCC(=O)N[C@@H](CCC(=O)[O-])C(=O)[O-])C(=O)[O-])C(=O)[O-])C(=O)[O-]
- L-glutamate (MNXM741173; chebi:29985), C5H8NO4, charge -1, SMILES [NH3+][C@@H](CCC(=O)[O-])C(=O)[O-]

The same reaction in each source database:
- MetaCyc: oxidized factor 420-4 + L-glutamate + GTP => oxidized factor 420-5 + GDP + phosphate + H+

Names: coenzyme F420-1:gamma-L-glutamate ligase
EC numbers: 6.3.2.34 (coenzyme F420-1:gamma-L-glutamate ligase)
Source identifiers: MetaCyc RXN-20712
MetaNetX MNXR165035
